MNXR186091: reaction in the MetaNetX namespace

Reaction: Coelenterazines (MNXM1101041) + CBP-Calcium (MNXM1101084) = Coelenterazine-CBP (MNXM1101134) + 3 Ca(2+) (MNXM128)
Not balanced or not checked.
Compounds:
- Coelenterazines (MNXM1101041; seedM:cpd36559), C20H14N3O*3, charge 0, SMILES [*]CC1=C2N=C(CC3=CC=C([*])C=C3)C(=O)N2C=C(C2=CC=C([*])C=C2)N1
- CBP-Calcium (MNXM1101084; seedM:cpd36789), Ca3*, charge 6, SMILES [Ca+2]~[*](~[Ca+2])~[Ca+2]
- Coelenterazine-CBP (MNXM1101134; seedM:cpd37006), C20H36N3O*4, charge 0, SMILES [*]~N1C(C2=CC=C([*])C=C2)~C~N2C(~N~C(CC3=CC=C([*])C=C3)~C~2=O)~C~1C[*]
- Ca(2+) (MNXM128; chebi:29108), Ca, charge 2, SMILES [Ca+2]

The same reaction in each source database:
- ModelSEED rxn45078: 3 Ca2+ + Coelenterazine-CBP = Coelenterazines + CBP-Calcium
